1,2-distearoyllecithin
Homo sapiens, Comparative Toxicogenomics Database, MeSH C010942

Interactions in context:
- [[[EGF protein binds to 1,2-dioleoyl-3-phosphoethanolamine-n-(poly(ethyleneglycol))-hydroxy succinamide] co-treated with [1,2-distearoyllecithin co-treated with Cholesterol co-treated with 1,2-distearoyl-sn-glycero-3-phosphoethanolamine-N-methoxy-poly(ethylene glycol 2000)]] co-treated with Silver Compounds] results in increased activity of CASP3 protein (PMID 35385781)
- [[EGF protein binds to 1,2-dioleoyl-3-phosphoethanolamine-n-(poly(ethyleneglycol))-hydroxy succinamide] co-treated with [1,2-distearoyllecithin co-treated with Cholesterol co-treated with 1,2-distearoyl-sn-glycero-3-phosphoethanolamine-N-methoxy-poly(ethylene glycol 2000)]] inhibits the reaction [Silver Compounds results in increased activity of CASP3 protein] (PMID 35385781)
- [[EGF protein binds to 1,2-dioleoyl-3-phosphoethanolamine-n-(poly(ethyleneglycol))-hydroxy succinamide] co-treated with [1,2-distearoyllecithin co-treated with Cholesterol co-treated with 1,2-distearoyl-sn-glycero-3-phosphoethanolamine-N-methoxy-poly(ethylene glycol 2000)]] promotes the reaction [Silver Compounds results in increased activity of CASP3 protein] (PMID 35385781)
- [[EGF protein binds to 1,2-dioleoyl-3-phosphoethanolamine-n-(poly(ethyleneglycol))-hydroxy succinamide] co-treated with [1,2-distearoyllecithin co-treated with Cholesterol co-treated with 1,2-distearoyl-sn-glycero-3-phosphoethanolamine-N-methoxy-poly(ethylene glycol 2000)]] results in decreased activity of CASP3 protein (PMID 35385781)
- [[EGF protein binds to 1,2-dioleoyl-3-phosphoethanolamine-n-(poly(ethyleneglycol))-hydroxy succinamide] co-treated with [1,2-distearoyllecithin co-treated with Cholesterol co-treated with 1,2-distearoyl-sn-glycero-3-phosphoethanolamine-N-methoxy-poly(ethylene glycol 2000)]] affects the reaction [Silver Compounds results in increased activity of CASP9 protein] (PMID 35385781)
- [[[EGF protein binds to 1,2-dioleoyl-3-phosphoethanolamine-n-(poly(ethyleneglycol))-hydroxy succinamide] co-treated with [1,2-distearoyllecithin co-treated with Cholesterol co-treated with 1,2-distearoyl-sn-glycero-3-phosphoethanolamine-N-methoxy-poly(ethylene glycol 2000)]] co-treated with Silver Compounds] results in increased activity of CASP9 protein (PMID 35385781)
- [[EGF protein binds to 1,2-dioleoyl-3-phosphoethanolamine-n-(poly(ethyleneglycol))-hydroxy succinamide] co-treated with [1,2-distearoyllecithin co-treated with Cholesterol co-treated with 1,2-distearoyl-sn-glycero-3-phosphoethanolamine-N-methoxy-poly(ethylene glycol 2000)]] promotes the reaction [Silver Compounds results in increased activity of CASP9 protein] (PMID 35385781)
- [[EGF protein binds to 1,2-dioleoyl-3-phosphoethanolamine-n-(poly(ethyleneglycol))-hydroxy succinamide] co-treated with [1,2-distearoyllecithin co-treated with Cholesterol co-treated with 1,2-distearoyl-sn-glycero-3-phosphoethanolamine-N-methoxy-poly(ethylene glycol 2000)]] affects the expression of CAT mRNA (PMID 35385781)
- [[EGF protein binds to 1,2-dioleoyl-3-phosphoethanolamine-n-(poly(ethyleneglycol))-hydroxy succinamide] co-treated with [1,2-distearoyllecithin co-treated with Cholesterol co-treated with 1,2-distearoyl-sn-glycero-3-phosphoethanolamine-N-methoxy-poly(ethylene glycol 2000)]] affects the reaction [Silver Compounds affects the expression of CAT mRNA] (PMID 35385781)
- [[EGF protein binds to 1,2-dioleoyl-3-phosphoethanolamine-n-(poly(ethyleneglycol))-hydroxy succinamide] co-treated with [1,2-distearoyllecithin co-treated with Cholesterol co-treated with 1,2-distearoyl-sn-glycero-3-phosphoethanolamine-N-methoxy-poly(ethylene glycol 2000)]] affects the reaction [Silver Compounds results in decreased activity of CAT protein] (PMID 35385781)
- [[[EGF protein binds to 1,2-dioleoyl-3-phosphoethanolamine-n-(poly(ethyleneglycol))-hydroxy succinamide] co-treated with [1,2-distearoyllecithin co-treated with Cholesterol co-treated with 1,2-distearoyl-sn-glycero-3-phosphoethanolamine-N-methoxy-poly(ethylene glycol 2000)]] co-treated with Silver Compounds] results in decreased activity of CAT protein (PMID 35385781)
- [[[EGF protein binds to 1,2-dioleoyl-3-phosphoethanolamine-n-(poly(ethyleneglycol))-hydroxy succinamide] co-treated with [1,2-distearoyllecithin co-treated with Cholesterol co-treated with 1,2-distearoyl-sn-glycero-3-phosphoethanolamine-N-methoxy-poly(ethylene glycol 2000)]] co-treated with Silver Compounds] results in decreased expression of CAT mRNA (PMID 35385781)
- [EGF protein co-treated with [[EGF protein binds to 1,2-dioleoyl-3-phosphoethanolamine-n-(poly(ethyleneglycol))-hydroxy succinamide] co-treated with [1,2-distearoyllecithin co-treated with Cholesterol co-treated with 1,2-distearoyl-sn-glycero-3-phosphoethanolamine-N-methoxy-poly(ethylene glycol 2000)]]] inhibits the reaction [[EGF protein co-treated with Silver Compounds] results in increased activity of CAT protein] (PMID 35385781)
- EGF protein affects the susceptibility to [[[EGF protein binds to 1,2-dioleoyl-3-phosphoethanolamine-n-(poly(ethyleneglycol))-hydroxy succinamide] co-treated with [1,2-distearoyllecithin co-treated with Cholesterol co-treated with 1,2-distearoyl-sn-glycero-3-phosphoethanolamine-N-methoxy-poly(ethylene glycol 2000)]] co-treated with Silver Compounds] (PMID 35385781)
- [[EGF protein binds to 1,2-dioleoyl-3-phosphoethanolamine-n-(poly(ethyleneglycol))-hydroxy succinamide] co-treated with [1,2-distearoyllecithin co-treated with Cholesterol co-treated with 1,2-distearoyl-sn-glycero-3-phosphoethanolamine-N-methoxy-poly(ethylene glycol 2000)]] affects the abundance of Reactive Oxygen Species (PMID 35385781)
- [[EGF protein binds to 1,2-dioleoyl-3-phosphoethanolamine-n-(poly(ethyleneglycol))-hydroxy succinamide] co-treated with [1,2-distearoyllecithin co-treated with Cholesterol co-treated with 1,2-distearoyl-sn-glycero-3-phosphoethanolamine-N-methoxy-poly(ethylene glycol 2000)]] affects the expression of MKI67 mRNA (PMID 35385781)
- [[EGF protein binds to 1,2-dioleoyl-3-phosphoethanolamine-n-(poly(ethyleneglycol))-hydroxy succinamide] co-treated with [1,2-distearoyllecithin co-treated with Cholesterol co-treated with 1,2-distearoyl-sn-glycero-3-phosphoethanolamine-N-methoxy-poly(ethylene glycol 2000)]] affects the expression of SOD2 mRNA (PMID 35385781)
- [[EGF protein binds to 1,2-dioleoyl-3-phosphoethanolamine-n-(poly(ethyleneglycol))-hydroxy succinamide] co-treated with [1,2-distearoyllecithin co-treated with Cholesterol co-treated with 1,2-distearoyl-sn-glycero-3-phosphoethanolamine-N-methoxy-poly(ethylene glycol 2000)]] affects the reaction [Silver Compounds affects the abundance of Reactive Oxygen Species] (PMID 35385781)
- [[EGF protein binds to 1,2-dioleoyl-3-phosphoethanolamine-n-(poly(ethyleneglycol))-hydroxy succinamide] co-treated with [1,2-distearoyllecithin co-treated with Cholesterol co-treated with 1,2-distearoyl-sn-glycero-3-phosphoethanolamine-N-methoxy-poly(ethylene glycol 2000)]] affects the reaction [Silver Compounds affects the expression of MKI67 mRNA] (PMID 35385781)
- [[EGF protein binds to 1,2-dioleoyl-3-phosphoethanolamine-n-(poly(ethyleneglycol))-hydroxy succinamide] co-treated with [1,2-distearoyllecithin co-treated with Cholesterol co-treated with 1,2-distearoyl-sn-glycero-3-phosphoethanolamine-N-methoxy-poly(ethylene glycol 2000)]] affects the reaction [Silver Compounds affects the expression of SOD2 mRNA] (PMID 35385781)
- [[EGF protein binds to 1,2-dioleoyl-3-phosphoethanolamine-n-(poly(ethyleneglycol))-hydroxy succinamide] co-treated with [1,2-distearoyllecithin co-treated with Cholesterol co-treated with 1,2-distearoyl-sn-glycero-3-phosphoethanolamine-N-methoxy-poly(ethylene glycol 2000)]] affects the reaction [Silver Compounds affects the expression of TP53 mRNA] (PMID 35385781)
- [[EGF protein binds to 1,2-dioleoyl-3-phosphoethanolamine-n-(poly(ethyleneglycol))-hydroxy succinamide] co-treated with [1,2-distearoyllecithin co-treated with Cholesterol co-treated with 1,2-distearoyl-sn-glycero-3-phosphoethanolamine-N-methoxy-poly(ethylene glycol 2000)]] affects the reaction [Silver Compounds results in decreased expression of MKI67 protein] (PMID 35385781)
- [[[EGF protein binds to 1,2-dioleoyl-3-phosphoethanolamine-n-(poly(ethyleneglycol))-hydroxy succinamide] co-treated with [1,2-distearoyllecithin co-treated with Cholesterol co-treated with 1,2-distearoyl-sn-glycero-3-phosphoethanolamine-N-methoxy-poly(ethylene glycol 2000)]] co-treated with Silver Compounds] affects the abundance of Reactive Oxygen Species (PMID 35385781)
- [[[EGF protein binds to 1,2-dioleoyl-3-phosphoethanolamine-n-(poly(ethyleneglycol))-hydroxy succinamide] co-treated with [1,2-distearoyllecithin co-treated with Cholesterol co-treated with 1,2-distearoyl-sn-glycero-3-phosphoethanolamine-N-methoxy-poly(ethylene glycol 2000)]] co-treated with Silver Compounds] affects the expression of SOD2 mRNA (PMID 35385781)
- [[[EGF protein binds to 1,2-dioleoyl-3-phosphoethanolamine-n-(poly(ethyleneglycol))-hydroxy succinamide] co-treated with [1,2-distearoyllecithin co-treated with Cholesterol co-treated with 1,2-distearoyl-sn-glycero-3-phosphoethanolamine-N-methoxy-poly(ethylene glycol 2000)]] co-treated with Silver Compounds] results in decreased expression of MKI67 protein (PMID 35385781)
- [[[EGF protein binds to 1,2-dioleoyl-3-phosphoethanolamine-n-(poly(ethyleneglycol))-hydroxy succinamide] co-treated with [1,2-distearoyllecithin co-treated with Cholesterol co-treated with 1,2-distearoyl-sn-glycero-3-phosphoethanolamine-N-methoxy-poly(ethylene glycol 2000)]] co-treated with Silver Compounds] results in decreased expression of TP53 mRNA (PMID 35385781)
- [[[EGF protein binds to 1,2-dioleoyl-3-phosphoethanolamine-n-(poly(ethyleneglycol))-hydroxy succinamide] co-treated with [1,2-distearoyllecithin co-treated with Cholesterol co-treated with 1,2-distearoyl-sn-glycero-3-phosphoethanolamine-N-methoxy-poly(ethylene glycol 2000)]] co-treated with Silver Compounds] results in increased expression of MKI67 mRNA (PMID 35385781)
- [[EGF protein binds to 1,2-dioleoyl-3-phosphoethanolamine-n-(poly(ethyleneglycol))-hydroxy succinamide] co-treated with [1,2-distearoyllecithin co-treated with Cholesterol co-treated with 1,2-distearoyl-sn-glycero-3-phosphoethanolamine-N-methoxy-poly(ethylene glycol 2000)]] results in increased expression of MKI67 protein (PMID 35385781)
- [[EGF protein binds to 1,2-dioleoyl-3-phosphoethanolamine-n-(poly(ethyleneglycol))-hydroxy succinamide] co-treated with [1,2-distearoyllecithin co-treated with Cholesterol co-treated with 1,2-distearoyl-sn-glycero-3-phosphoethanolamine-N-methoxy-poly(ethylene glycol 2000)]] results in increased expression of TP53 mRNA (PMID 35385781)
- [[EGF protein binds to 1,2-dioleoyl-3-phosphoethanolamine-n-(poly(ethyleneglycol))-hydroxy succinamide] co-treated with [1,2-distearoyllecithin co-treated with Cholesterol co-treated with 1,2-distearoyl-sn-glycero-3-phosphoethanolamine-N-methoxy-poly(ethylene glycol 2000)]] results in increased susceptibility to Silver Compounds (PMID 35385781)
- [EGF protein co-treated with [[EGF protein binds to 1,2-dioleoyl-3-phosphoethanolamine-n-(poly(ethyleneglycol))-hydroxy succinamide] co-treated with [1,2-distearoyllecithin co-treated with Cholesterol co-treated with 1,2-distearoyl-sn-glycero-3-phosphoethanolamine-N-methoxy-poly(ethylene glycol 2000)]]] inhibits the reaction [[EGF protein co-treated with Silver Compounds] results in decreased expression of MKI67 protein] (PMID 35385781)
- EGF protein inhibits the reaction [[[[EGF protein binds to 1,2-dioleoyl-3-phosphoethanolamine-n-(poly(ethyleneglycol))-hydroxy succinamide] co-treated with [1,2-distearoyllecithin co-treated with Cholesterol co-treated with 1,2-distearoyl-sn-glycero-3-phosphoethanolamine-N-methoxy-poly(ethylene glycol 2000)]] co-treated with Silver Compounds] affects the abundance of Reactive Oxygen Species] (PMID 35385781)

Effects on cell and tissue processes:
- [EGF protein affects the susceptibility to [[[EGF protein binds to 1,2-dioleoyl-3-phosphoethanolamine-n-(poly(ethyleneglycol))-hydroxy succinamide] co-treated with [1,2-distearoyllecithin co-treated with Cholesterol co-treated with 1,2-distearoyl-sn-glycero-3-phosphoethanolamine-N-methoxy-poly(ethylene glycol 2000)]] co-treated with Silver Compounds]] which results in increased negative regulation of cellular metabolic process, in Foreskin, Fibroblasts (PMID 35385781)
- [[[EGF protein binds to 1,2-dioleoyl-3-phosphoethanolamine-n-(poly(ethyleneglycol))-hydroxy succinamide] co-treated with [1,2-distearoyllecithin co-treated with Cholesterol co-treated with 1,2-distearoyl-sn-glycero-3-phosphoethanolamine-N-methoxy-poly(ethylene glycol 2000)]] co-treated with Silver Compounds] results in increased negative regulation of cellular metabolic process, in Foreskin, Fibroblasts (PMID 35385781)
- [[[EGF protein binds to 1,2-dioleoyl-3-phosphoethanolamine-n-(poly(ethyleneglycol))-hydroxy succinamide] co-treated with [1,2-distearoyllecithin co-treated with Cholesterol co-treated with 1,2-distearoyl-sn-glycero-3-phosphoethanolamine-N-methoxy-poly(ethylene glycol 2000)]] co-treated with Silver Compounds] results in increased negative regulation of cellular metabolic process, in A549 Cells (PMID 35385781)
- [[[EGF protein binds to 1,2-dioleoyl-3-phosphoethanolamine-n-(poly(ethyleneglycol))-hydroxy succinamide] co-treated with [1,2-distearoyllecithin co-treated with Cholesterol co-treated with 1,2-distearoyl-sn-glycero-3-phosphoethanolamine-N-methoxy-poly(ethylene glycol 2000)]] co-treated with Silver Compounds] results in increased negative regulation of cellular metabolic process, in Tongue, Cell Line, Tumor (PMID 35385781)
- [[EGF protein binds to 1,2-dioleoyl-3-phosphoethanolamine-n-(poly(ethyleneglycol))-hydroxy succinamide] co-treated with [1,2-distearoyllecithin co-treated with Cholesterol co-treated with 1,2-distearoyl-sn-glycero-3-phosphoethanolamine-N-methoxy-poly(ethylene glycol 2000)]] inhibits the reaction [Silver Compounds results in increased negative regulation of cellular metabolic process], in Foreskin, Fibroblasts (PMID 35385781)
- [[EGF protein binds to 1,2-dioleoyl-3-phosphoethanolamine-n-(poly(ethyleneglycol))-hydroxy succinamide] co-treated with [1,2-distearoyllecithin co-treated with Cholesterol co-treated with 1,2-distearoyl-sn-glycero-3-phosphoethanolamine-N-methoxy-poly(ethylene glycol 2000)]] promotes the reaction [Silver Compounds results in increased negative regulation of cellular metabolic process], in A549 Cells (PMID 35385781)
- [[EGF protein binds to 1,2-dioleoyl-3-phosphoethanolamine-n-(poly(ethyleneglycol))-hydroxy succinamide] co-treated with [1,2-distearoyllecithin co-treated with Cholesterol co-treated with 1,2-distearoyl-sn-glycero-3-phosphoethanolamine-N-methoxy-poly(ethylene glycol 2000)]] promotes the reaction [Silver Compounds results in increased negative regulation of cellular metabolic process], in Tongue, Cell Line, Tumor (PMID 35385781)
- EGF protein inhibits the reaction [[[[EGF protein binds to 1,2-dioleoyl-3-phosphoethanolamine-n-(poly(ethyleneglycol))-hydroxy succinamide] co-treated with [1,2-distearoyllecithin co-treated with Cholesterol co-treated with 1,2-distearoyl-sn-glycero-3-phosphoethanolamine-N-methoxy-poly(ethylene glycol 2000)]] co-treated with Silver Compounds] results in increased negative regulation of cellular metabolic process], in A549 Cells (PMID 35385781)
- EGF protein inhibits the reaction [[[[EGF protein binds to 1,2-dioleoyl-3-phosphoethanolamine-n-(poly(ethyleneglycol))-hydroxy succinamide] co-treated with [1,2-distearoyllecithin co-treated with Cholesterol co-treated with 1,2-distearoyl-sn-glycero-3-phosphoethanolamine-N-methoxy-poly(ethylene glycol 2000)]] co-treated with Silver Compounds] results in increased negative regulation of cellular metabolic process], in Tongue, Cell Line, Tumor (PMID 35385781)
- [[[EGF protein binds to 1,2-dioleoyl-3-phosphoethanolamine-n-(poly(ethyleneglycol))-hydroxy succinamide] co-treated with [1,2-distearoyllecithin co-treated with Cholesterol co-treated with 1,2-distearoyl-sn-glycero-3-phosphoethanolamine-N-methoxy-poly(ethylene glycol 2000)]] co-treated with Silver Compounds] results in increased negative regulation of superoxide dismutase activity, in Foreskin, Fibroblasts (PMID 35385781)
- [[EGF protein binds to 1,2-dioleoyl-3-phosphoethanolamine-n-(poly(ethyleneglycol))-hydroxy succinamide] co-treated with [1,2-distearoyllecithin co-treated with Cholesterol co-treated with 1,2-distearoyl-sn-glycero-3-phosphoethanolamine-N-methoxy-poly(ethylene glycol 2000)]] results in increased negative regulation of superoxide dismutase activity, in Foreskin, Fibroblasts (PMID 35385781)
- [EGF protein co-treated with [[[EGF protein binds to 1,2-dioleoyl-3-phosphoethanolamine-n-(poly(ethyleneglycol))-hydroxy succinamide] co-treated with [1,2-distearoyllecithin co-treated with Cholesterol co-treated with 1,2-distearoyl-sn-glycero-3-phosphoethanolamine-N-methoxy-poly(ethylene glycol 2000)]] co-treated with Silver Compounds]] results in increased negative regulation of superoxide dismutase activity, in Foreskin, Fibroblasts (PMID 35385781)
- [EGF protein co-treated with [[EGF protein binds to 1,2-dioleoyl-3-phosphoethanolamine-n-(poly(ethyleneglycol))-hydroxy succinamide] co-treated with [1,2-distearoyllecithin co-treated with Cholesterol co-treated with 1,2-distearoyl-sn-glycero-3-phosphoethanolamine-N-methoxy-poly(ethylene glycol 2000)]]] results in increased negative regulation of superoxide dismutase activity, in Foreskin, Fibroblasts (PMID 35385781)
- [[EGF protein binds to 1,2-dioleoyl-3-phosphoethanolamine-n-(poly(ethyleneglycol))-hydroxy succinamide] co-treated with [1,2-distearoyllecithin co-treated with Cholesterol co-treated with 1,2-distearoyl-sn-glycero-3-phosphoethanolamine-N-methoxy-poly(ethylene glycol 2000)]] affects the reaction [Silver Compounds results in increased positive regulation of cytolysis], in Tongue, Cell Line, Tumor (PMID 35385781)
- [[[EGF protein binds to 1,2-dioleoyl-3-phosphoethanolamine-n-(poly(ethyleneglycol))-hydroxy succinamide] co-treated with [1,2-distearoyllecithin co-treated with Cholesterol co-treated with 1,2-distearoyl-sn-glycero-3-phosphoethanolamine-N-methoxy-poly(ethylene glycol 2000)]] co-treated with Silver Compounds] results in increased positive regulation of cytolysis, in Foreskin, Fibroblasts (PMID 35385781)
- [[[EGF protein binds to 1,2-dioleoyl-3-phosphoethanolamine-n-(poly(ethyleneglycol))-hydroxy succinamide] co-treated with [1,2-distearoyllecithin co-treated with Cholesterol co-treated with 1,2-distearoyl-sn-glycero-3-phosphoethanolamine-N-methoxy-poly(ethylene glycol 2000)]] co-treated with Silver Compounds] results in increased positive regulation of cytolysis, in A549 Cells (PMID 35385781)
- [[[EGF protein binds to 1,2-dioleoyl-3-phosphoethanolamine-n-(poly(ethyleneglycol))-hydroxy succinamide] co-treated with [1,2-distearoyllecithin co-treated with Cholesterol co-treated with 1,2-distearoyl-sn-glycero-3-phosphoethanolamine-N-methoxy-poly(ethylene glycol 2000)]] results in increased susceptibility to Silver Compounds] which results in increased positive regulation of cytolysis, in A549 Cells (PMID 35385781)
- [[[EGF protein binds to 1,2-dioleoyl-3-phosphoethanolamine-n-(poly(ethyleneglycol))-hydroxy succinamide] co-treated with [1,2-distearoyllecithin co-treated with Cholesterol co-treated with 1,2-distearoyl-sn-glycero-3-phosphoethanolamine-N-methoxy-poly(ethylene glycol 2000)]] co-treated with Silver Compounds] results in increased positive regulation of superoxide dismutase activity, in A549 Cells (PMID 35385781)
- [[[EGF protein binds to 1,2-dioleoyl-3-phosphoethanolamine-n-(poly(ethyleneglycol))-hydroxy succinamide] co-treated with [1,2-distearoyllecithin co-treated with Cholesterol co-treated with 1,2-distearoyl-sn-glycero-3-phosphoethanolamine-N-methoxy-poly(ethylene glycol 2000)]] co-treated with Silver Compounds] results in increased positive regulation of superoxide dismutase activity, in Tongue, Cell Line, Tumor (PMID 35385781)
- [[EGF protein binds to 1,2-dioleoyl-3-phosphoethanolamine-n-(poly(ethyleneglycol))-hydroxy succinamide] co-treated with [1,2-distearoyllecithin co-treated with Cholesterol co-treated with 1,2-distearoyl-sn-glycero-3-phosphoethanolamine-N-methoxy-poly(ethylene glycol 2000)]] inhibits the reaction [Silver Compounds results in increased positive regulation of superoxide dismutase activity], in Foreskin, Fibroblasts (PMID 35385781)
- [[EGF protein binds to 1,2-dioleoyl-3-phosphoethanolamine-n-(poly(ethyleneglycol))-hydroxy succinamide] co-treated with [1,2-distearoyllecithin co-treated with Cholesterol co-treated with 1,2-distearoyl-sn-glycero-3-phosphoethanolamine-N-methoxy-poly(ethylene glycol 2000)]] promotes the reaction [Silver Compounds results in increased positive regulation of superoxide dismutase activity], in A549 Cells (PMID 35385781)
- [[EGF protein binds to 1,2-dioleoyl-3-phosphoethanolamine-n-(poly(ethyleneglycol))-hydroxy succinamide] co-treated with [1,2-distearoyllecithin co-treated with Cholesterol co-treated with 1,2-distearoyl-sn-glycero-3-phosphoethanolamine-N-methoxy-poly(ethylene glycol 2000)]] promotes the reaction [Silver Compounds results in increased positive regulation of superoxide dismutase activity], in Tongue, Cell Line, Tumor (PMID 35385781)
- [EGF protein co-treated with [[EGF protein binds to 1,2-dioleoyl-3-phosphoethanolamine-n-(poly(ethyleneglycol))-hydroxy succinamide] co-treated with [1,2-distearoyllecithin co-treated with Cholesterol co-treated with 1,2-distearoyl-sn-glycero-3-phosphoethanolamine-N-methoxy-poly(ethylene glycol 2000)]]] inhibits the reaction [[EGF protein co-treated with Silver Compounds] results in increased positive regulation of superoxide dismutase activity], in Foreskin, Fibroblasts (PMID 35385781)
- [EGF protein co-treated with [[EGF protein binds to 1,2-dioleoyl-3-phosphoethanolamine-n-(poly(ethyleneglycol))-hydroxy succinamide] co-treated with [1,2-distearoyllecithin co-treated with Cholesterol co-treated with 1,2-distearoyl-sn-glycero-3-phosphoethanolamine-N-methoxy-poly(ethylene glycol 2000)]]] inhibits the reaction [[EGF protein co-treated with Silver Compounds] results in increased positive regulation of superoxide dismutase activity], in A549 Cells (PMID 35385781)
- [EGF protein co-treated with [[EGF protein binds to 1,2-dioleoyl-3-phosphoethanolamine-n-(poly(ethyleneglycol))-hydroxy succinamide] co-treated with [1,2-distearoyllecithin co-treated with Cholesterol co-treated with 1,2-distearoyl-sn-glycero-3-phosphoethanolamine-N-methoxy-poly(ethylene glycol 2000)]]] inhibits the reaction [[EGF protein co-treated with Silver Compounds] results in increased positive regulation of superoxide dismutase activity], in Tongue, Cell Line, Tumor (PMID 35385781)
- [[[EGF protein binds to 1,2-dioleoyl-3-phosphoethanolamine-n-(poly(ethyleneglycol))-hydroxy succinamide] co-treated with [1,2-distearoyllecithin co-treated with Cholesterol co-treated with 1,2-distearoyl-sn-glycero-3-phosphoethanolamine-N-methoxy-poly(ethylene glycol 2000)]] co-treated with Silver Compounds] affects regulation of cytolysis, in Tongue, Cell Line, Tumor (PMID 35385781)
- [[EGF protein binds to 1,2-dioleoyl-3-phosphoethanolamine-n-(poly(ethyleneglycol))-hydroxy succinamide] co-treated with [1,2-distearoyllecithin co-treated with Cholesterol co-treated with 1,2-distearoyl-sn-glycero-3-phosphoethanolamine-N-methoxy-poly(ethylene glycol 2000)]] inhibits the reaction [Silver Compounds affects regulation of cytolysis], in Foreskin, Fibroblasts (PMID 35385781)
